Regulon: NtcA regulon
Organism: Synechococcus sp. PCC 7002
Source: RegPrecise 3
Regulator type: Transcription factor
Regulation mode: activator
Size: 23 genes in 16 operons
Method: comparative genomics reconstruction; positions are relative to the first gene's start codon
Biological process: Nitrogen assimilation
Effector: 2-oxoglutarate
Regulator family: CRP
Regulator locus tag: SYNPCC7002_A1675
Regulog: NtcA - Cyanobacteria

Regulated operons:
Operon urtA-urtB-urtC-urtD
  Site: TGTATCAAGTGTCACA at -127 (score 4.1)
  urtA (SYNPCC7002_A0398): Urea ABC transporter, substrate-binding protein
  urtB (SYNPCC7002_A0397): Urea ABC transporter, permease protein 1
  urtC (SYNPCC7002_A0396): Urea ABC transporter, permease protein 2
  urtD (SYNPCC7002_A0395): Urea ABC transporter, ATP-binding protein 1
Operon amt1
  Site: GGTTACTTCTGCTACC at -52 (score 3.7)
  amt1 (SYNPCC7002_A2208): ammonium transporter
Operon SYNPCC7002_A0076-SYNPCC7002_A0077
  Site: AGTATTGAAATATACA at -97 (score 4.2)
  SYNPCC7002_A0076: hypothetical protein
  SYNPCC7002_A0077: hypothetical protein
Operon SYNPCC7002_A2395
  Sites: TGTTACTTAAATTACA at -200 (score 4.5); TGTAGTAGACGTTACA at -92 (score 4.5)
  SYNPCC7002_A2395: hypothetical protein
Operon SYNPCC7002_A1954
  Site: TGTAACAGGAGTTACA at -243 (score 4.7)
  SYNPCC7002_A1954: putative two-component sensor histidine kinase
Operon cynS
  Site: CGTATCTTTAATTACA at -237 (score 4.5)
  cynS (SYNPCC7002_A0643): cyanate hydratase
Operon cynA-cynB-cynD-cynS
  Site: TGTAATTGATTTAACA at -221 (score 4.1)
  cynA (SYNPCC7002_A0860): cyanate ABC transporter, substrate binding protein
  cynB (SYNPCC7002_A0861): cyanate ABC transporter, permease protein
  cynD (SYNPCC7002_A0862): cyanate ABC transporter, ATP-binding protein
  cynS (SYNPCC7002_A0863): cyanate hydratase
Operon gifA
  Site: TGTATCAAATTTTACA at -96 (score 5)
  gifA (SYNPCC7002_A0582): glutamine synthetase inactivating factor IF
Operon glnA
  Site: TGTgACccAgacTACA at -125 (score 3.5)
  glnA (SYNPCC7002_A1630): glutamine synthetase, type I
Operon nirA
  Site: CGTAGTTAACACTACA at -111 (score 4)
  nirA (SYNPCC7002_A1827): Nitrite reductase, ferredoxin dependent
Operon nrrA
  Site: CGTAACCACGGTTACA at -75 (score 4.1)
  nrrA (SYNPCC7002_A0496): Transcriptional regulator, OmpR family
Operon ntcA
  Site: TGAAGCAAAAAGTACA at -177 (score 3.9)
  ntcA (SYNPCC7002_A1675): Global nitrogen transcription regulator, Crp family
Operon ntcB
  Site: TGTAACATccGgaACA at -87 (score 3.9)
  ntcB (SYNPCC7002_A1632): Nitrogen assimilation transcriptional activator, LysR family
Operon SYNPCC7002_A2101
  Site: TGTATCATtaaATACA at 67 (score 5)
  SYNPCC7002_A2101: Conserved hypothetical protein
Operon SYNPCC7002_A0264
  Site: TGTATCAAATACTACA at -29 (score 5)
  SYNPCC7002_A0264: Conserved hypothetical protein
Operon nifJ
  Site: TTTATCATTTTCTACA at -272 (score 4.1)
  nifJ (SYNPCC7002_A1443): Pyruvate-flavodoxin oxidoreductase (EC 1.2.7.-)
